T-box(Gly) regulon
Clostridium acetobutylicum ATCC 824, RegPrecise 3

Biological process: Amino acid metabolism
Effector: Gly-tRNA
Regulator family: RF00230
Regulog: T-box(Gly) - Clostridiaceae
Regulator type: RNA regulatory element
Size: 1 genes in 1 operons
Method: comparative genomics reconstruction; positions are relative to the first gene's start codon

Regulated operons:
Operon glyS
  Element: TATCTATACAATGAC... at -217 (score 73.2)
  glyS (CAC3195): Glycyl-tRNA synthetase (EC 6.1.1.14)
